Type: protein
Organism: Homo sapiens

Curated causal relations that act on it:
- SRC (Proto-oncogene tyrosine-protein kinase Src) up-regulates [this protein] by phosphorylation at Tyr649 (TDERSWVySPLHYSA).
  Evidence (PMID 15738269; Homo sapiens): Phosphorylation by src of the tyrosine adjacent to s650 (y649 in human pipki gamma) was shown to enhance pipki gamma targeting to focal adhesions. We find that y649 phosphorylation does not stimulate directly pipki gamma binding to talin, but may do so indirectly by inhibiting s650 phosphorylation.
- CDK5 (Cyclin-dependent kinase 5) down-regulates [this protein] by phosphorylation at Ser650 (DERSWVYsPLHYSAQ).
  Evidence (PMID 15738269; Homo sapiens): The interaction of talin with phosphatidylinositol(4) phosphate 5 kinase type i gamma (pipki gamma) regulates pi(4,5)p2 synthesis at synapses and at focal adhesions. Here, we show that phosphorylation of serine 650 (s650) within the talin-binding sequence of human pipki gamma blocks this interaction. At synapses, s650 is phosphorylated by p35/cdk5 and mitogen-activated protein kinase at rest, and dephosphorylated by calcineurin upon stimulation.
- RPS6KB1 (Ribosomal protein S6 kinase beta-1) destabilizes [this protein] by phosphorylation at Thr553 (QPRYRRRtQSSGQDG), Ser555 (RYRRRTQsSGQDGRP).
  Evidence (PMID 27780861): Here we show that p70S6K1 (S6K1), a downstream target of mechanistic target of rapamycin (mTOR), phosphorylates PIPKIγ90 at Thr-553 and Ser-555 and that S6K1-mediated PIPKIγ90 phosphorylation is essential for cell migration and invasion. These data suggest that S6K1-mediated PIPKIγ90 phosphorylation regulates cell migration and invasion by controlling PIPKIγ90 degradation.

Regulated entity: PIP5K1C
Identifier: O60331
Protein name: Phosphatidylinositol 4-phosphate 5-kinase type-1 gamma